Automatic matches of the figure's words to Homo sapiens gene names (unchecked): VDR, STAT6, ATG7

Caption: Proposed model for the STAT6/VDR axis mitigates lung inflammatory. STAT6 activation enhances the translocation of VDR to the nucleus, which increased the transcription of autophagy-related genes and then induced Nrf2 signaling, preventing oxidative stress, DNA damage, and apoptosis.
Paper: STAT6/VDR Axis Mitigates Lung Inflammatory Injury by Promoting Nrf2 Signaling Pathway. Youjing Yang, et al. Oxid Med Cell Longev. 2022;2022:2485250. PMC8763503, F8
Pathway figure: STAT6/VDR Axis Mitigates Lung Inflammatory Injury by Promoting Nrf2 Signaling Pathway
